serine/threonine-protein kinase OSR1/STK39
KEGG ortholog K08835
Symbol: OXSR1, STK39
EC: 2.7.11.1

Pathways
  Parathyroid hormone synthesis, secretion and action (map04928)

Functional classification
  KEGG Orthology (KO) > Brite Hierarchies > Protein families: metabolism > Protein kinases
  Enzymes > 2. Transferases > 2.7  Transferring phosphorus-containing groups > 2.7.11  Protein-serine/threonine kinases > 2.7.11.1  non-specific serine/threonine protein kinase
  Protein kinases > Serine/threonine kinases: STE group > STE20 family

Genes in model organisms
  Homo sapiens (human): STK39, OXSR1
  Mus musculus (house mouse): Oxsr1, Stk39
  Drosophila melanogaster (fruit fly): fray
  Caenorhabditis elegans (nematode): gck-3
  Arabidopsis thaliana (thale cress): AT1G70430, AT1G79640, AT5G14720
  Rattus norvegicus (rat): Oxsr1, Stk39
  Danio rerio (zebrafish): stk39, oxsr1b, oxsr1a
  Oryza sativa japonica (Japanese rice): 107276466, 4330977, 4341068

References
  Piechotta K et al. Cation chloride cotransporters interact with the stress-related kinases Ste20-related proline-alanine-rich kinase (SPAK) and oxidative stress response 1 (OSR1). J Biol Chem 277:50812-9 (2002) doi:10.1074/jbc.M208108200
  Li Y et al. SPAK kinase is a substrate and target of PKCtheta in T-cell receptor-induced AP-1 activation pathway. EMBO J 23:1112-22 (2004) doi:10.1038/sj.emboj.7600125
